Reaction: UDP + G00155 = Xyl-L-Ser (protein) + UDP-alpha-D-galactose
Not balanced or not checked.

The same reaction in each source database:
- BiGG: H+ + Gal-Xyl-L-Ser (protein) + UDP C9H11N2O12P2 = UDPgalactose + Xyl-L-Ser (protein)

Names: UDP-D-galactose:D-xylose galactosyltransferase, Golgi apparatus

Source identifiers: BiGG GALTg
MetaNetX MNXR100017
